Nizofenone (INN)
KEGG drug D08280

[Properties]
- Formula: C21H21ClN4O3
- Exact mass: 412.1302
- Mol weight: 412.87

[Efficacy]
- Nootropic, Vasodilator (cerebral)

[Classification]
- Anatomical Therapeutic Chemical (ATC) classification > N NERVOUS SYSTEM > N06 PSYCHOANALEPTICS > N06B PSYCHOSTIMULANTS, AGENTS USED FOR ADHD AND NOOTROPICS > N06BX Other psychostimulants and nootropics > N06BX10 Nizofenone

[Comment]
- thromboxane A2 (TXA2) biosynthesis inhibitor
- ATC code: N06BX10
- Chemical structure group: DG00980

[Cross-references]
- CAS: 54533-85-6
- PubChem: 96024967
- LigandBox: D08280
- NIKKAJI: J11.942C
